Reaction: PMF [side 1] + melibiose [side 1] = PMF [side 2] + melibiose [side 2]
Mass and charge balanced. Transport between compartments.

The same reaction in each source database:
- BiGG: H+ [cytosol] + Melibiose C12H22O11 [cytosol] = H+ [extracellular] + Melibiose C12H22O11 [extracellular]
- BiGG: H+ [cytosol] + Melibiose C12H22O11 [cytosol] = H+ [periplasm] + Melibiose C12H22O11 [periplasm]
- VMH: h [extracellular] + Melibiose [extracellular] => h [cytosol] + Melibiose [cytosol]
- VMH: h [periplasm] + Melibiose [periplasm] => h [cytosol] + Melibiose [cytosol]

Names: Melibiose transport in via symport; Melibiose transport in via symport (periplasm)

Source identifiers: BiGG MELIBt2, BiGG MELIBt2pp, VMH MELIBt2r, VMH MELIBt2rpp
MetaNetX MNXR188383
